ERP29 (Homo sapiens): relations recorded in PathBank
Pathway Commons derived these pairs by rule from the database's reactions. Any PMIDs belong to those reactions, and may not test the pair.

ERP29 catalyses a step that follows the step catalysed by CHDH; CYP2D6.
ERP29 catalyses a step that precedes the step catalysed by CHDH.